# DOCK6 (dedicator of cytokinesis 6)

Organism: Homo sapiens
Source: PhosphoSitePlus regulatory sites

Modified sites with a known effect (1):
- S1194 phosphorylation: GQRSRLAsMLDSDTE | function: enzymatic activity, inhibited | process: cell growth, inhibited | PMID 23462102

Protein type: GEF; GEF, misc.; Motility/polarity/chemotaxis
UniProt: Q96HP0
